MNXR121145: reaction in the MetaNetX namespace

Reaction: betaine aldehyde (MNXM457) + 2 e(-) (MNXM861) = choline (MNXM90)
Not balanced or not checked.
Compounds:
- betaine aldehyde (MNXM457; chebi:15710), C5H12NO, charge 1, SMILES C[N+](C)(C)CC=O
- e(-) (MNXM861; chebi:10545)
- choline (MNXM90; chebi:15354), C5H14NO, charge 1, SMILES C[N+](C)(C)CCO

The same reaction in each source database:
- MetaCyc RXN-17758: betaine aldehyde + 2 H+ + 2 E- => choline
- ModelSEED rxn41096: 2 H+ + Betaine aldehyde + 2 e- = Choline
